Progress on Ras/MAPK Signaling Research and Targeting in Blood and Solid Cancers
Progress on Ras/MAPK Signaling Research and Targeting in Blood and Solid Cancers. Martha Dillon, et al. Cancers (Basel). 2021 Oct;13(20):5059. PMC8534156, F4

G protein-coupled receptor subunits Gαq and Gβγi interaction with the Ras-Raf pathway. G-proteins are heterotrimeric guanine nucleotide binding proteins with α-, β-, and γ-subunits. When a ligand binds to the extracellular portion of the receptor, it confers a guanine nucleotide exchange factor confirmation that induces the α-subunit to exchange its bound GDP to GTP. This causes the α-subunit to disassociate from the receptor and βγ- subunit. Both the α and βγ subunits effect changes in the cell, before the α subunit hydrolyzes the GTP and returns the receptor complex to its inactive state [,,,]. Both αq and βγi activate phospholipase C-β (PLCβ) to create the second messengers of diacylglycerol (DAG) and inositol-1,4,5-triphosphate (IP3) through the hydrolyzation of phosphatidylinositol 4,5-bisphosphate (PIP2) []. DAG activates PKC, which directly phosphorylates and activates Ras proteins [,]. IP3 stimulates the calmodulin pathway and Pyk2 kinase by way of inducing calcium release from the endoplasmic reticulum []. The resulting phosphorylation provides the base for Shc anchoring and recruitment of Ras’ guanine exchange factor complex []. Both DAG and IP3 play a role in allosterically controlling CalDAG-GEF1, a guanine exchange factor for Rap1 [,]. Once Rap1 has exchanged its bound GDP for GTP, it can activate BRaf in the place of Ras []. Furthermore, βγi activates phosphoinositide 3-kinase (PI3K), which augments cell signaling from tyrosine kinase receptors to increase Dynamin II [], an additional anchor for Shc and Ras’ GEF complex [,,].

Automatic matches of the figure's words to Mus musculus gene names (unchecked): Src, Grb2, ras
